A biosynthetic gene cluster
Organism: Streptococcus uberis (NCBI taxon 1349)
Biosynthetic class: ribosomal, RiPP (RiPP type Lanthipeptide)
Locus: DQ650653.1
Annotation: completeness unknown, quality questionable.

Genes, in cluster order
- ABG48501.1 (386 aa, + strand): PurH-like protein
- ABG48502.1 (251 aa, - strand): possible orphan response regulator
- ublA (ABG48503.1; 76 aa, + strand): UblA. predicted role: biosynthetic; domains TIGR03651
- ublB (ABG48504.1; 535 aa, + strand): UblB
- ublC (ABG48505.1; 181 aa, + strand): UblC
- ublD (ABG48506.1; 218 aa, + strand): UblD. predicted role: transport
- ublE (ABG48507.1; 88 aa, + strand): UblE

References: PMID 17464077

This cluster makes uberolysin (MIBiG BGC0000494).

Compounds
- uberolysin: bioactivity: antibacterial